EC 3.2.1.1: alpha-amylase (BRENDA) (part 18 of 48)

Inhibitors (-) (continued):
- myricetin (a flavonol, 0.888 mM, pH 6.0, room temperature, 79% maximum inhibition); Homo sapiens [Lo Piparo 2008]
- myricetin (pH 7.0); Homo sapiens [Tarling 2008]
- N-Acetylimidazole (6 mM); Aspergillus oryzae [Chang 1995]
- N-alpha-p-tosyl-L-lysine chloromethyl ketone (1 mM, 22% loss of the activity of the membrane-bound enzyme); Bacillus subtilis [Maentsaelae 1979]
- N-bromosuccinimide; Bacillus sp. (in: Bacteria) [Hamilton 1999]
- N-bromosuccinimide (0.1 mM, complete inhibition); Bacillus sp. (in: Bacteria) [Igarashi 1998]
- N-bromosuccinimide (1 mM); Alkalimonas amylolytica [Wang 2006]
- N-bromosuccinimide (1 mM, complete inhibition after 5 min); Thermomyces lanuginosus [Petrova 2000]
- N-bromosuccinimide (6 mM); Aspergillus oryzae [Chang 1995]
- N-bromosuccinimide (in the presence of 14 mM N-bromosuccinimide alpha-helix content and alpha-amlyase gt activity decrease with no observable change in beta-sheets, pH 8.0, 100°C); Geobacillus thermoleovorans [Uma Maheswar Rao 2008]
- N-bromosuccinimide (strong); Brevibacillus brevis [Tsvetkov 1989]
- N-ethylmaleimide (1 mM, complete inhibition); Geobacillus thermoleovorans [Uma Maheswar Rao 2007]
- N-ethylmaleimide (10 mM, 22% inhibition); Tulipa gesneriana [Ranwala 2000]
- N-ethylmaleimide (slight inhibition); Anoxybacillus sp. AH1 [Acer 2016]
- n-hexane; Cardamine battagliae [Conforti 2008]
- Na+; Aspergillus oryzae, Anoxybacillus beppuensis, Bacillus subtilis, Laceyella sacchari [Ramachandran 2004, Homaei 2016, Arabaci 2018, Shukla 2015]
- Na+ (12% inhibition at 1 mM, 28% at 5 mM); Aspergillus flavus [Karim 2018]
- Na+ (25% residual activity at 5 mM Na+ for midgut alpha-amylase and 32% residual activity at 5 mM Na+ for salivary gland alpha-amylase); Glyphodes pyloalis [Yezdani 2010]
- Na+ (86% residual activity at 5 mM); Bacillus mojavensis [Hmidet 2010]
- Na+ (alpha-amylase in 1 M NaCl and 5 mM NaCl retains 73% and 43% of its original activity after 24 h at 4ºC, respectively); Geobacillus stearothermophilus [Al-Qodah 2006]
- Na2-EDTA (0.01 M, 1% loss of activity after 1 h, in presence of 0.01 M CaCl2, complete inactivation after 1 h); Aspergillus flavus [Ali 1989]
- NaCl (50% inhibition at 50 mM); Thermotoga maritima [Ballschmiter 2006]
- NaCl (52% inhibition at 500 mM); Alphitobius diaperinus [Cruz 2018]
- NaCl (83% of the initial activity remains in 2 M NaCl); Alkalimonas amylolytica [Wang 2006]
- NaCl (enzyme AmyD-1 displays extreme salt tolerance, with the highest activity in the presence of 2.0 M NaCl and 60.5% of activity in 5.0 M NaCl, 40% inhibition at 5 M); Bacillus sp. dsh19-1 [Dou 2018]
- NaCl (inhibits over 80%); Nocardiopsis sp. B2 [Homaei 2016]
- NaCl (the enzyme retains 63% and 40% of its original activity after 24 h at 4ºC, when NaCl concentration is 3 M and 5 M, respectively); Lysinibacillus sphaericus [Al-Qodah 2007]
- naringenin (a flavanone, 0.888 mM, pH 6.0, room temperature, 26.9% maximum inhibition); Homo sapiens [Lo Piparo 2008]
- NEM; Callosobruchus chinensis [Podoler 1971]
- NEM (inhibition of isozymes AI-1 and AI-2, and AII, at 5 mM); Meretrix lusoria [Tsao 2004]
- Ni2+; Bacillus licheniformis, Geobacillus stearothermophilus, Bacillus sp. (in: Bacteria), Zunongwangia profunda, Bacillus acidicola, Geobacillus thermoleovorans [Krishnan 1983, Al-Qodah 2006, Pancha 2010, Homaei 2016, Parashar 2016]
- Ni2+ (1 mM, 23% inhibition of wild-type enzyme, 24% inhibition of mutant enzyme L134R/S320A); Bacillus subtilis [Liu 2008a]
- Ni2+ (1 mM, 37% loss of activity); Corallococcus coralloides [Farez-Vidal 1995]
- Ni2+ (1 mM, 82% inhibition); Bacillus sp. (in: Bacteria) [Igarashi 1998]
- Ni2+ (1 mM, 99% loss of activity); Thermotoga petrophila [Hameed 2017]
- Ni2+ (10 mM, 42% inhibition); Hyphopichia burtonii [Takeuchi 2006]
- Ni2+ (10 mM, 58% loss of activity); Halorubrum xinjiangense [Moshfegh 2013]
- Ni2+ (10 mM, 59% inhibition); Lacticaseibacillus manihotivorans [Aguilar 2000]
- Ni2+ (2 mM, about 15% inhibition); Fusicoccum sp. [Champreda 2007]
- Ni2+ (20 mM); Haloarcula sp. [Fukushima 2005]
- Ni2+ (5 mM NiCl2, 52% inhibition); Bacillus subtilis [Takasaki 1985]
- Ni2+ (5 mM NiCl2, 91% inhibition); Niallia circulans [Takasaki 1983]
- Ni2+ (60% residual activity at 10 mM); Geobacillus sp. [Mollania 2010]
- Ni2+ (65.9% inhibition at 1 mM); Paenibacillus sp. SSG-1 [Xu 2018]
- Ni2+ (73% residual activity at 2 mM); Citrus sinensis [Mohamed 2010]
- Ni2+ (addition to growth medium in logarithmic phase, maximum inhibition of enzyme expression of about 70-80% at 0.85 mM. Addition to enzyme assay, 11.5% inhibition at 1.5 mM); Anoxybacillus amylolyticus [Poli 2009]
- Ni2+ (complete inhibition); Laceyella sacchari [Shukla 2015]
- Ni2+ (complete inhibition at 1 mM); Bacillus subtilis [Das 2004]
- Ni2+ (high inhibition of isozymes AI-1 and AI-2, and AII); Meretrix lusoria [Tsao 2004]
- Ni2+ (no inhibition at 1 mM, 50% at 5 mM); Geobacillus sp. K1C [Sudan 2018]
- Ni2+ (slight inhibition); Pyrococcus furiosus [Jorgensen 1997]
- NiCl2 (30 mM, 39% inhibition); Gracilibacillus dipsosauri [Deutch 2002]
- NiSO4 (1 mM, 40°C, 30 min, 79% loss of activity, alpha-amylase I); Halalkalibacterium halodurans [Murakami 2007]
- O-4,6-dideoxy-4-{[4,5,6-trihydroxy-3-hydroxymethyl-2-cyclohexen-1-yl]amino}-alpha-D-glucopyranosyl-(1-4)-O-alpha-D-glucopyranosyl-(1-4)-D-glucose (trivial name acarbose, uncompetitive inhibition vs. amylose and maltodextrin, mixed noncompetitive inhibition vs. maltoheptaose); Hordeum vulgare [Oudjeriouat 2003]
- p-chloromercuribenzoate (0.05 mM, 52% inhibition of intestine alpha-amylase, 68% inhibition of muscle alpha-amylase); Ascaris suum [Zoltowska 2001]
- p-hydroxymercuribenzoate; Bacillus subtilis [Nagarajan 2006]
- p-hydroxymercurybenzoate (activity severely inhibited, indicates the role of sulfydryl group in catalysis); Bacillus subtilis [Cho 2007]
- Panitol; Thermoactinomyces vulgaris [Sakano 1982]
- Pb2+; Bacillus cereus, Bacillus acidicola, Geobacillus thermoleovorans [Homaei 2016, Parashar 2016]
- Pb2+ (0.1 mM, 11% inhibition); Lysinibacillus sphaericus [Al-Qodah 2007]
- Pb2+ (1 mM, 48% loss of activity); Corallococcus coralloides [Farez-Vidal 1995]
- Pb2+ (1 mM, 50% loss of activity); Streptomyces megasporus [Dey 1999]
- Pb2+ (1 mM, complete loss of activity); Thermotoga petrophila [Hameed 2017]
- Pb2+ (1 mM, pH 8.0, 24 h at 4°C, 101% and 87% residual activity for Amy I and Amy II, respectively); Eisenia fetida [Ueda 2008]
- Pb2+ (10 mM, 45% inhibition); Hyphopichia burtonii [Takeuchi 2006]
- Pb2+ (2 mM, 38% inhibition); Bacillus subtilis [Hayashida 1988]
- Pb2+ (2 mM, 53% inhibition); Pseudomonas sp. [Kato 1975]
- Pb2+ (20% inhibition at 5 mM); Trichoderma pseudokoningii [Abdulaal 2018]
- Pb2+ (5 mM, 80% inhibition); Geobacillus thermoleovorans [Uma Maheswar Rao 2007]
- Pb2+ (5 mM, complete inhibition); Alkalimonas amylolytica [Wang 2006]
- Pb2+ (74.5% inhibition at 1 mM, complete inhibition at 5 mM); Bacillus licheniformis [Wu 2018]
- Pb2+ (80.6% inhibition at 1 mM); Paenibacillus sp. SSG-1 [Xu 2018]
- Pb2+ (90% inhibition at 1 mM); Geobacillus sp. K1C [Sudan 2018]
- Pb2+ (potent inhibition); Aspergillus awamori [Bhella 1985]
- PbCl2 (1 mM, 40°C, 30 min, 35% loss of activity, alpha-amylase I); Halalkalibacterium halodurans [Murakami 2007]
- PCMB; [Bacillus] caldovelox, Thermoactinomyces vulgaris, Bacillus licheniformis [Bealin-Kelly 1990, Sakano 1982, Krishnan 1983]
- PCMB (0.2 mM, partial); Clostridium butyricum [Tanaka 1987]
- PCMB (0.5 mM, 20% inhibition); Bacillus sp. (in: Bacteria) [Igarashi 1998]
- PCMB (1 mM, 92% loss of activity); Streptomyces megasporus [Dey 1999]
- PEG 8000 (15-20% inhibition at 1-2%); Geobacillus sp. K1C [Sudan 2018]
- phenyl methyl sulfonyl fluoride (1 mM, 70% inhibition); Geobacillus thermoleovorans [Uma Maheswar Rao 2007]
- phenylmercuric acetate; [Bacillus] caldovelox [Bealin-Kelly 1990]
- phenylmethylsulfonyl fluoride (60% inhibition at 4 mM); Anoxybacillus sp. AH1 [Acer 2016]
- PHMB; [Bacillus] caldovelox, Hyphopichia burtonii, Bacillus sp. (in: Bacteria) [Bealin-Kelly 1990, Moulin 1978, Hamilton 1999]
- PMSF; Bacillus sp. (in: Bacteria) [Bernhardsdotter 2005]
- PMSF (1 mM, 14% loss of activity of the membrane-bound enzyme); Bacillus subtilis [Maentsaelae 1979]
- PMSF (10% inhibition at 1 mM, 90% at 5 mM); Geobacillus sp. K1C [Sudan 2018]
- PMSF (21.2% inhibition at 1 mM); Paenibacillus sp. SSG-1 [Xu 2018]
- PMSF (36.5% inhibition at 1mM, 53.7% at 5 mM); Bacillus licheniformis [Wu 2018]
- PMSF (complete inhibition at 1.5 mM); Bacillus subtilis [Das 2004]
- PMSF (inhibition of isozymes AI-1 and AI-2, and AII, at 5 mM); Meretrix lusoria [Tsao 2004]
- polyethylene glycol 400 (1500 Da PEG, inhibits the enzyme activity by 14% at 0.02% w/v); Homo sapiens [Yoon 2005]
- Propanol (30% inhibition at 10%, 50% at 20%); Geobacillus sp. K1C [Sudan 2018]
- protein EDI-1 (the alpha-amylase inhibitory fraction from Triticum dicoccon Schrank composed of emmer dimeric inhibitor 1 (EDI-1) and emmer dimeric inhibitor 2 (EDI-2) sharing very high identity levels with related proteins from Triticum aestivum); Homo sapiens [Fontanini 2007]
- protein EDI-2 (the alpha-amylase inhibitory fraction from Triticum dicoccon Schrank composed of emmer dimeric inhibitor 1 (EDI-1) and emmer dimeric inhibitor 2 (EDI-2) sharing very high identity levels with related proteins from Triticum aestivum); Homo sapiens [Fontanini 2007]
- protein VrD1 (an insecticidal plant defensin); Tenebrio molitor [Lin 2007]
- proteinaceous inhibitor from wheat WI-1 (inhibitor of isozyme Amy2 but not Amy1); Ephestia kuehniella [Pytelkova 2009]
- proteinaceous inhibitor from wheat WI-3; Ephestia kuehniella [Pytelkova 2009]
- Psidium guajava var. Pomiferum leaf extract (herbal medicine for the treatment of diabetes in Ayurvedic system of medicine, 98% relative inhibition compared to control without the addition of medicinal plant extract, non-competitive inhibition determined by a Dixon plot, pH 6.9); Sus scrofa [Karthic 2008]
- quercetagetin (a flavonol, 0.888 mM, pH 6.0, room temperature, 97.6% maximum inhibition); Homo sapiens [Lo Piparo 2008]
- quercetin (a flavonol, 0.888 mM, pH 6.0, room temperature, 82.1% maximum inhibition); Homo sapiens [Lo Piparo 2008]
- quinic acid (IC50 is above 13.0 mM); Sus scrofa [Funke 2005]
- quinic acid (poor inhibitor, activities higher than 80% remain for both isozymes even in the presence of 15 mM quinic acid, while they decrease sharply when the quinic acid concentration increases from 15 to 35 mM. Complete inhibition of isozyme PPAI is given with 35.0 mM, and that of isozyme PPA-II is with 40 mM quinic acid); Sus scrofa [Narita 2009]
- Rb+ (20 mM); Haloarcula sp. [Fukushima 2005]
- Rb+ (5 mM, 30% loss of activity); Rasamsonia emersonii [Bunni 1989]
- Rb+ (5 mM, 33% inhibition); Nocardiopsis sp. [Zhang 2008]
- Rhamnetin (a flavonol, 0.888 mM, pH 6.0, room temperature, 8.1% maximum inhibition); Homo sapiens [Lo Piparo 2008]
- rice bifunctional alpha-amylase/subtilisin inhibitor (purification, crystallization and preliminary X-ray crystallographic analysis of the inhibitor); Tribolium castaneum [Lin 2006a]
- rosmarinic acid (IC50 is 1.4 mM); Sus scrofa [Funke 2005]
- scutellarein (a flavone, 0.888 mM, pH 6.0, room temperature, 98.4% maximum inhibition); Homo sapiens [Lo Piparo 2008]
- SDS; Bacillus sp. (in: Bacteria), Pseudomonas sp. K6-28-040, Wangia sp. C52, Zunongwangia profunda, Bacillus subtilis [Chi 2010, Homaei 2016, Arabaci 2018]
- SDS (1%, complete inactivation); Sulfolobus acidocaldarius [Choi KH 2015]
- SDS (1.0% 63% inhibition); Pyrococcus sp. [Tachibana 1996]
- SDS (12% inhibition); Streptomyces fragilis [Nithya 2017]
- SDS (14.9% inhibition at 2%); Bacillus licheniformis [Wu 2018]
- SDS (2%, pH 4.0, 55°C, 11% relative activity); Sclerotinia sclerotiorum [Ben Abdelmalek-Khedher 2008]
- SDS (25% residual activity at 2 mM SDS for midgut alpha-amylase and 49% residual activity at 4 mM SDS for salivary gland alpha-amylase); Glyphodes pyloalis [Yezdani 2010]
- SDS (39% inhibition at 10%); Arthrobacter agilis [Kim 2017]
- SDS (39% inhibition at 60 mM); Tepidimonas fonticaldi [Allala 2019]
- SDS (40% inhibition at 0.1-0.2%); Geobacillus sp. K1C [Sudan 2018]
- SDS (61.8% inhibition at 0.1% w/v); Aspergillus oryzae [Bhanja Dey 2015]
- SDS (71% residual activity at 1% (v/v)); Bacillus mojavensis [Hmidet 2010]
- SDS (71.0% inhibition at 1 mM); Paenibacillus sp. SSG-1 [Xu 2018]
- SDS (90% inhibition at 20 mM, complete inhibition at 80 mM); Bacillus subtilis [Das 2004]
- SDS (mutant M197A, concentration of 10% incubation at 60°C for 1 h, 45% residual relative activity, assay at 80°C and pH 5.6); Geobacillus stearothermophilus [Khemakhem 2009]
- SDS (non-reversible inactivation); Anabaena sp. [Reyes-Sosa 2010]
- SDS (retains 30 and 12% relative activity after inhibition with 5 and 10 mM SDS, respectively, pH 5.0, 50°C); Bacillus amyloliquefaciens [Gangadharan 2009]
- SDS (with 0.1%, 0.2% and 0.5% SDS, the enzyme shows 64%, 43% and 33% activity as compared with the activity in the absence of SDS); Alkalimonas amylolytica [Wang 2006]
- Secale cereale inhibitor (inhibitor is isolated from rye, Secale cereale, and active against alpha-amylase, dimeric crystal structure determination at 2.21 A resolution, overview); Acanthoscelides obtectus, Zabrotes subfasciatus [Iulek 2004]
- Sinapic acid (IC50 is above 6.7 mM); Sus scrofa [Funke 2005]
- Sn2+ (1 mM, complete inhibition); Geobacillus thermoleovorans [Uma Maheswar Rao 2007]
- Sodium citrate (23.1% inhibition at 5 mM); Bacillus licheniformis [Wu 2018]
- Sodium dodecyl sulfate (0.2%, 58% inhibition); Geobacillus thermoleovorans [Uma Maheswar Rao 2007]
- Sodium dodecyl sulfate (2.5 mM, approx. 20% inhibition at 60°C); Bacillus licheniformis [Khajeh 2001]
- Sodium dodecyl sulfate (2.5 mM, approx. 60% inhibition at 60°C); Bacillus amyloliquefaciens [Khajeh 2001]
- sodium dodecylsulfate; Brevibacillus laterosporus [Manoj Kumar 2013]
- sodium dodecylsulfate (0.1%, almost complete loss of activity); uncultured organism [Vester 2015]
- sorbitol (competitive); Aspergillus flavus [Ali 1989]
- Sorghum procyanidin tetramer (thermodynamics, and binding and inhibition kinetics, overview); Homo sapiens [Zhao 2018]
- Sr2+ (5 mM SrCl2, 28% inhibition); Niallia circulans [Takasaki 1983]
- Sr2+ (5 mM SrCl2, 36% inhibition); Bacillus subtilis [Takasaki 1985]
- Sr2+ (slight inhibition of isozymes AI-1 and AI-2, and AII); Meretrix lusoria [Tsao 2004]
- starch (concentrations above 32 g/l); Lysinibacillus sphaericus [Al-Qodah 2007]
- Sysygium cumini seed extract (herbal medicine for the treatment of diabetes in Ayurvedic system of medicine, phenolics, terpenoids, and alkaloids are identified, mass spectrometry revlealed the presence of betulinic acid and 3,5,7,4'-tetrahydroxyflavanone, 98% relative inhibition compared to control without the addition of medicinal plant extract, non-competitive inhibition determined by a Dixon plot, pH 6.9); Sus scrofa [Karthic 2008]
- Tannic acid (IC50 is 0.14 mM); Sus scrofa [Funke 2005]
- tendamistat; Streptomyces venezuelae [Virolle 1988b]
- Tinospora cordifolia leaf extract (herbal medicine for the treatment of diabetes in Ayurvedic system of medicine, 13% relative inhibition compared to control without the addition of medicinal plant extract, non-competitive inhibition determined by a Dixon plot, pH 6.9); Sus scrofa [Karthic 2008]
- trestatin A; Moesziomyces antarcticus [De Mot 1987]
- trestatin B; Moesziomyces antarcticus [De Mot 1987]
- Trigonella foenum graecum seed extract (herbal medicine for the treatment of diabetes in Ayurvedic system of medicine, 10% relative inhibition compared to control without the addition of medicinal plant extract, non-competitive inhibition determined by a Dixon plot, pH 6.9); Sus scrofa [Karthic 2008]

References:
[De Mot 1987] De Mot, R.; Verachtert, H. Purification and characterization of extracellular alpha-amylase and glucoamylase from the yeast Candida antarctica CBS 6678 (1987), Eur. J. Biochem., 164, 643-654.
[Bealin-Kelly 1990] Bealin-Kelly, F.J.; Kelly, C.T.; Fogarty, W.M. The alpha-amylase of the caldoactive bacterium Bacillus caldovelox (1990), Biochem. Soc. Trans., 18, 310-311.
[Ali 1989] Ali, F.S.; Abdel-Moneim, A.A. Physico-chemical properties of Aspergillus flavus var. columnaris alpha-amylase (1989), Zentralbl. Mikrobiol., 144, 615-621.
[Virolle 1988b] Virolle, M.J.; Long, C.M.; Chang, S.; Bibb, M.J. Cloning, characterisation and regulation of an alpha-amylase gene from Streptomyces venezuelae (1988), Gene, 74, 321-334.
[Tsvetkov 1989] Tsvetkov, V.T.; Emanuilova, E.I. Purification and properties of heat stable alpha-amylase from Bacillus brevis (1989), Appl. Microbiol. Biotechnol., 31, 246-248.
[Bunni 1989] Bunni, L.; McHale, L.; McHale, A.P. Production, isolation and partial characterization of an amylase system produced by Talaromyces emersonii CBS 814.70 (1989), Enzyme Microb. Technol., 11, 370-375.
[Hayashida 1988] Hayashida, S.; Teramoto, Y.; Inoue, T. Production and characterization of raw-potato-starch-digesting alpha-amylase from Bacillus subtilis 65 (1988), Appl. Environ. Microbiol., 54, 1516-1522.
[Tanaka 1987] Tanaka, T.; Ishimoto, E.; Shimomura, Y.; Taniguchi, M.; Oi, S. Purification and some properties of raw starch-binding amylase of Clostridium butyricum T-7 isolated from mesophilic methane sludge (1987), Agric. Biol. Chem., 51, 399-405.
[Takasaki 1985] Takasaki, Y. An amylase producing maltotriose from Bacillus subtilis (1985), Agric. Biol. Chem., 49, 1091-1097.
[Bhella 1985] Bhella, R.S.; Altosaar, I. Purification and some properties of the extracellular alpha-amylase from Aspergillus awamori (1985), Can. J. Microbiol., 31, 149-153.
[Sakano 1982] Sakano, Y.; Hiraiwa, S.i.; Fukushima, J.; Kobayashi, T. Enzymatic properties and action pattern of Thermoactinomyces vulgaris alpha-amylase (1982), Agric. Biol. Chem., 46, 1121-1129.
[Takasaki 1983] Takasaki, Y. An amylase producing maltotetraose and maltopentaose from Bacillus circulans (1983), Agric. Biol. Chem., 47, 2193-2199.
[Krishnan 1983] Krishnan, T.; Chandra, A.K. Purification and characterization of alpha-amylase from Bacillus licheniformis CUMC305 (1983), Appl. Environ. Microbiol., 46, 430-437.
[Maentsaelae 1979] Maentsaelae, P.; Zalkin, H. Membrane-bound and soluble extracellular alpha-amylase from Bacillus subtilis (1979), J. Biol. Chem., 254, 8540-8547.
[Moulin 1978] Moulin, G.; Glazy, P. Etude de l'alpha amylase de la paroi de Pichia burtonii Boidin (1978), Z. Allg. Mikrobiol., 18, 269-274.
[Kato 1975] Kato, K.; Sugimoto, T.; Amemura, A.; Harada, T. A Pseudomonas intracellular amylase with high activity on maltodextrins and cyclodextrins (1975), Biochim. Biophys. Acta, 391, 96-108.
[Jorgensen 1997] Jorgensen, S.; Vorgias, C.E.; Antranikian G. Cloning, sequencing, characterization, and expression of an extracellular alpha-amylase from the hyperthermophilic archaeon Pyrococcus furiosus in Escherichia coli and Bacillus subtilis (1997), J. Biol. Chem., 272, 16335-16342.
[Igarashi 1998] Igarashi, K.; Hatada, Y.; Hagihara, H.; Saeki, K.; Takaiwa, M.; Uemura, T.; Ara, K.; Ozaki, K.; Kawai, S.; Kobayashi, T.; Ito, S. Enzymatic properties of a novel liquefying alpha-amylase from an alkaliphilic Bacillus isolate and entire nucleotide and amino acid sequences (1998), Appl. Environ. Microbiol., 64, 3282-3289.
[Podoler 1971] Podoler, H.; Applebaum, S.W. The alpha-amylase of the beetle Callosobruchus chinensis. Properties (1971), Biochem. J., 121, 321-325.
[Farez-Vidal 1995] Farez-Vidal, M.E.; Fernandez-Vivas, A.; Gonzales, F.; Arias, J.M. Properties and significance of an alpha-amylase produced by Myxococcus coralloides D (1995), J. Appl. Bacteriol., 78, 14-19.
[Dey 1999] Dey, S.; Agarwal, S.O. Characterization of a thermostable alpha-amylase from a thermophilic Streptomyces megasporus strain SD12 (1999), Indian J. Biochem. Biophys., 36, 150-157.
[Hamilton 1999] Hamilton, L.M.; Kelly, C.T.; Fogarty, W.M. Purification and properties of the raw strach-degrading alpha-amylase of Bacillus sp. IMD 434 (1999), Biotechnol. Lett., 21, 111-115.
[Chang 1995] Chang, C.T.; Tang, M.S.; Lin, C.F. Purification and properties of alpha-amylase from Aspergillus oryzae ATCC 76080 (1995), Biochem. Mol. Biol. Int., 36, 185-193.
[Zoltowska 2001] Zoltowska, K. Purification and characterization of alpha-amylases from the intestine and muscle of Ascaris suum (Nematoda) (2001), Acta Biochim. Pol., 48, 763-774.
[Khajeh 2001] Khajeh, K.; Nemat-Gorgani, M. Comparative studies on a mesophilic and a thermophilic alpha-amylase (2001), Appl. Biochem. Biotechnol., 90, 47-55.
[Petrova 2000] Petrova, S.D.; Ilieva, S.Z.; Bakalova, N.G.; Atev, A.P.; Bhat, M.K.; Kolev, D.N. Production and characterization of extracellular alpha-amylases from the thermophilic fungus Thermomyces lanuginosus (wild and mutant strains) (2000), Biotechnol. Lett., 22, 1619-1624.
[Aguilar 2000] Aguilar, G.; Morlon-Guyot, J.; Trejo-Aguilar, B.; Guyot, J.P. Purification and characterization of an extracellular alpha-amylase produced by Lactobacillus manihotivorans LMG 18010, an amylolytic lactic acid bacterium (2000), Enzyme Microb. Technol., 27, 406-413.
[Oudjeriouat 2003] Oudjeriouat, N.; Moreau, Y.; Santimone, M.; Svensson, B.; Marchis-Mouren, G.; Desseaux, V. On the mechanism of alpha-amylase (2003), Eur. J. Biochem., 270, 3871-3879.
[Deutch 2002] Deutch, C.E. Characterization of a salt-tolerant extracellular alpha-amylase from Bacillus dipsosauri (2002), Lett. Appl. Microbiol., 35, 78-84.
[Ranwala 2000] Ranwala, A.P.; Miller, W.B. Purification and characterization of an endoamylase from tulip (Tulipa gesneriana) bulbs (2000), Physiol. Plant., 109, 388-395.
[Ballschmiter 2006] Ballschmiter, M.; Fuetterer, O.; Liebl, W. Identification and characterization of a novel intracellular alkaline alpha-amylase from the hyperthermophilic bacterium Thermotoga maritima MSB8 (2006), Appl. Environ. Microbiol., 72, 2206-2211.
[Das 2004] Das, K.; Doley, R.; Mukherjee, A.K. Purification and biochemical characterization of a thermostable, alkaliphilic, extracellular alpha-amylase from Bacillus subtilis DM-03, a strain isolated from the traditional fermented food of India (2004), Biotechnol. Appl. Biochem., 40, 291-298.
[Ramachandran 2004] Ramachandran, S.; Patel, A.K.; Nampoothiri, K.M.; Chandran, S.; Szakacs, G.; Soccol, C.R.; Pandey, A. Alpha amylase from a fungal culture grown on oil cakes and its properties (2004), Braz. Arch. Biol. Technol., 47, 309-317.
[Yoon 2005] Yoon, S.; Robyt, J.F. Activation and stabilization of 10 starch-degrading enzymes by Triton X-100, polyethylene glycols, and polyvinyl alcohols (2005), Enzyme Microb. Technol., 37, 556-562.
[Tsao 2004] Tsao, C.; Hsu, Y.; Chao, L.; Jiang, S. Purification and characterization of three amylases from viscera of hard clam Meretrix lusoria (2004), Fish. Sci., 70, 174-182.
[Funke 2005] Funke, I.; Melzig, M.F. Effect of different phenolic compounds on alpha-amylase activity: screening by microplate-reader based kinetic assay (2005), Pharmazie, 60, 796-797.
[Bernhardsdotter 2005] Bernhardsdotter, E.C.; Ng, J.D.; Garriott, O.K.; Pusey, M.L. Enzymic properties of an alkaline chelator-resistant alpha-amylase from an alkaliphilic Bacillus sp. isolate L1711 (2005), Process Biochem., 40, 2401-2408.
[Iulek 2004] Iulek, J.; Slivinskic, C.T.; Silva, M. Crystallization and X-ray crystallographic studies of an inhibitor from rye (Secale cereale) active against Acanthoscelides obtectus and Zabrotes subfasciatus alpha-amylases (2004), Protein Pept. Lett., 11, 79-83.
[Lin 2006a] Lin, Y.H.; Peng, W.Y.; Huang, Y.C.; Guan, H.H.; Hsieh, Y.C.; Liu, M.Y.; Chang, T.; Chen, C.J. Purification, crystallization and preliminary X-ray crystallographic analysis of rice bifunctional alpha-amylase/subtilisin inhibitor from Oryza sativa (2006), Acta Crystallogr. Sect. F, 62, 743-745.
[Al-Qodah 2007] Al-Qodah, Z.; Daghstani, H.; Geopel, P.; Lafi, W. Determination of kinetic parameters of alpha-amylase producing thermophile Bacillus sphaericus (2007), Afr. J. Biotechnol., 6, 699-706.
[Uma Maheswar Rao 2007] Uma Maheswar Rao, J.L.; Satyanarayana, T. Purification and characterization of a hyperthermostable and high maltogenic alpha-amylase of an extreme thermophile Geobacillus thermoleovorans (2007), Appl. Biochem. Biotechnol., 142, 179-193.
[Nagarajan 2006] Nagarajan, D.R.; Rajagopalan, G.; Krishnan, C. Purification and characterization of a maltooligosaccharide-forming alpha-amylase from a new Bacillus subtilis KCC103 (2006), Appl. Microbiol. Biotechnol., 73, 591-597.
[Liu 2008a] Liu, Y.H.; Lu, F.P.; Li, Y.; Yin, X.B.; Wang, Y.; Gao, C. Characterisation of mutagenised acid-resistant alpha-amylase expressed in Bacillus subtilis WB600 (2008), Appl. Microbiol. Biotechnol., 78, 85-94.
[Takeuchi 2006] Takeuchi, A.; Shimizu-Ibuka, A.; Nishiyama, Y.; Mura, K.; Okada, S.; Tokue, C.; Arai, S. Purification and characterization of an alpha-amylase of Pichia burtonii isolated from the traditional starter "murcha" in Nepal (2006), Biosci. Biotechnol. Biochem., 70, 3019-3024.
[Champreda 2007] Champreda, V.; Kanokratana, P.; Sriprang, R.; Tanapongpipat, S.; Eurwilaichitr, L. Purification, biochemical characterization, and gene cloning of a new extracellular thermotolerant and glucose tolerant maltooligosaccharide-forming alpha-amylase from an endophytic ascomycete Fusicoccum sp. BCC4124 (2007), Biosci. Biotechnol. Biochem., 71, 2010-2020.
[Murakami 2007] Murakami, S.; Nishimoto, H.; Toyama, Y.; Shimamoto, E.; Takenaka, S.; Kaulpiboon, J.; Prousoontorn, M.; Limpaseni, T.; Pongsawasdi, P.; Aoki, K. Purification and characterization of two alkaline, thermotolerant alpha-amylases from Bacillus halodurans 38C-2-1 and expression of the cloned gene in Escherichia coli (2007), Biosci. Biotechnol. Biochem., 71, 2393-2401.
[Wang 2006] Wang, N.; Zhang, Y.; Wang, Q.; Liu, J.; Wang, H.; Xue, Y.; Ma, Y. Gene cloning and characterization of a novel alpha-amylase from alkaliphilic Alkalimonas amylolytica (2006), Biotechnol. J., 1, 1258-1265.
[Al-Qodah 2006] Al-Qodah, Z. Production and characterization of thermostable alpha-amylase by thermophilic Geobacillus stearothermophilus (2006), Biotechnol. J., 1, 850-857.
[Fontanini 2007] Fontanini, D.; Capocchi, A.; Muccilli, V.; Saviozzi, F.; Cunsolo, V.; Saletti, R.; Foti, S.; Galleschi, L. Dimeric inhibitors of human salivary alpha-amylase from emmer (Triticum dicoccon Schrank) seeds (2007), J. Agric. Food Chem., 55, 10452-10460.
[Cho 2007] Cho, M.H.; Park, S.E.; Lee, M.H.; Ha, S.J.; Kim, H.Y.; Kim, M.J.; Lee, S.J.; Madsen, S.M.; Park, C.S. Extracellular secretion of a maltogenic amylase from Lactobacillus gasseri ATCC33323 in Lactococcus lactis MG1363 and its application on the production of branched maltooligosaccharides (2007), J. Microbiol. Biotechnol., 17, 1521-1526.
[Zhang 2008] Zhang, J.W.; Zeng, R.Y. Purification and characterization of a cold-adapted alpha-amylase produced by Nocardiopsis sp. 7326 isolated from Prydz Bay, Antarctic (2008), Mar. Biotechnol., 10, 75-82.
[Conforti 2008] Conforti, F.; Vaccaro, A.; Loizzo, M.R.; Statti, G.A.; Autelitano, G.; Menichini, F. Effects on free radicals and inhibition of alpha-amylase of Cardamine battagliae (Cruciferae), an apoendemic Calabrian (southern Italy) plant (2008), Nat. Prod. Res., 22, 101-107.
[Lin 2007] Lin, K.F.; Lee, T.R.; Tsai, P.H.; Hsu, M.P.; Chen, C.S.; Lyu, P.C. Structure-based protein engineering for alpha-amylase inhibitory activity of plant defensin (2007), Proteins, 68, 530-540.
[Uma Maheswar Rao 2008] Uma Maheswar Rao, J.L.; Satyanarayana, T. Biophysical and biochemical characterization of a hyperthermostable and Ca2+ -independent alpha-amylase of an extreme thermophile Geobacillus thermoleovorans (2008), Appl. Biochem. Biotechnol., 150, 205-219.
[Gangadharan 2009] Gangadharan, D.; Nampoothiri, K.M.; Sivaramakrishnan, S.; Pandey, A. Biochemical characterization of raw-starch-digesting alpha amylase purified from Bacillus amyloliquefaciens (2009), Appl. Biochem. Biotechnol., 158, 653-662.
[Khemakhem 2009] Khemakhem, B.; Ali, M.B.; Aghajari, N.; Juy, M.; Haser, R.; Bejar, S. Engineering of the alpha-amylase from Geobacillus stearothermophilus US100 for detergent incorporation (2009), Biotechnol. Bioeng., 102, 380-389.
[Tarling 2008] Tarling, C.A.; Woods, K.; Zhang, R.; Brastianos, H.C.; Brayer, G.D.; Andersen, R.J.; Withers, S.G. The search for novel human pancreatic alpha-amylase inhibitors: high-throughput screening of terrestrial and marine natural product extracts (2008), ChemBioChem, 9, 433-438.
[Ueda 2008] Ueda, M.; Asano, T.; Nakazawa, M.; Miyatake, K.; Inouye, K. Purification and characterization of novel raw-starch-digesting and cold-adapted alpha-amylases from Eisenia foetida (2008), Comp. Biochem. Physiol. B, 150, 125-130.
[Karthic 2008] Karthic, K.; Kirthiram, K.S.; Sadasivam, S.; Thayumanavan, B. Identification of alpha amylase inhibitors from Syzygium cumini Linn seeds (2008), Indian J. Exp. Biol., 46, 677-680.
[Lo Piparo 2008] Lo Piparo, E.; Scheib, H.; Frei, N.; Williamson, G.; Grigorov, M.; Chou, C.J. Flavonoids for controlling starch digestion: structural requirements for inhibiting human alpha-amylase (2008), J. Med. Chem., 51, 3555-3561.
[Ben Abdelmalek-Khedher 2008] Ben Abdelmalek-Khedher, I.; Urdaci, M.C.; Limam, F.; Schmitter, J.M.; Marzouki, M.N.; Bressollier, P. Purification, characterization, and partial primary sequence of a major-maltotriose-producing alpha-amylase, ScAmy43, from Sclerotinia sclerotiorum (2008), J. Microbiol. Biotechnol., 18, 1555-1563.
[Poli 2009] Poli, A.; Salerno, A.; Laezza, G.; di Donato, P.; Dumontet, S.; Nicolaus, B. Heavy metal resistance of some thermophiles: potential use of alpha-amylase from Anoxybacillus amylolyticus as a microbial enzymatic bioassay (2009), Res. Microbiol., 160, 99-106.
[Mohamed 2010] Mohamed, S.A.; Drees, E.A.; El-Badry, M.O.; Fahmy, A.S. Biochemical properties of alpha-amylase from peel of Citrus sinensis cv. Abosora (2010), Appl. Biochem. Biotechnol., 160, 2054-2065.
[Hmidet 2010] Hmidet, N.; Maalej, H.; Haddar, A.; Nasri, M. A Novel alpha-amylase from Bacillus mojavensis A21: Purification and biochemical characterization (2010), Appl. Biochem. Biotechnol., 162, 1018-1030.
[Reyes-Sosa 2010] Reyes-Sosa, F.M.; Molina-Heredia, F.P.; De la Rosa, M.A. A novel alpha-amylase from the cyanobacterium Nostoc sp. PCC 7119 (2010), Appl. Microbiol. Biotechnol., 86, 131-141.
[Yezdani 2010] Yezdani, E.; Sendi, J.J.; Zibaee, A.; Ghadamyari, M. Enzymatic properties of alpha-amylase in the midgut and the salivary glands of mulberry moth, Glyphodes pyloalis Walker (Lepidoptera: Pyralidae) (2010), C. R. Biol., 333, 17-22.
[Pytelkova 2009] Pytelkova, J.; Hubert, J.; Lepsik, M.; Sobotnik, J.; Sindelka, R.; Krizkova, I.; Horn, M.; Mares, M. Digestive alpha-amylases of the flour moth Ephestia kuehniella--adaptation to alkaline environment and plant inhibitors (2009), FEBS J., 276, 3531-3546.
[Mollania 2010] Mollania, N.; Khajeh, K.; Hosseinkhani, S.; Dabirmanesh, B. Purification and characterization of a thermostable phytate resistant alpha-amylase from Geobacillus sp. LH8 (2010), Int. J. Biol. Macromol., 46, 27-36.
[Narita 2009] Narita, Y.; Inouye, K. Kinetic analysis and mechanism on the inhibition of chlorogenic acid and its components against porcine pancreas alpha-amylase isozymes I and II (2009), J. Agric. Food Chem., 57, 9218-9225.
[Pancha 2010] Pancha, I.; Jain, D.; Shrivastav, A.; Mishra, S.K.; Shethia, B.; Mishra, S.; V P, M.; Jha, B. A thermoactive alpha-amylase from a Bacillus sp. isolated from CSMCRI salt farm (2010), Int. J. Biol. Macromol., 47, 288-291.
[Chi 2010] Chi, M.C.; Chen, Y.H.; Wu, T.J.; Lo, H.F.; Lin, L.L. Engineering of a truncated alpha-amylase of Bacillus sp. strain TS-23 for the simultaneous improvement of thermal and oxidative stabilities (2010), J. Biosci. Bioeng., 109, 531-538.
[Tachibana 1996] Tachibana, Y.; Mendez Leclerre, M.; Fujiwara, S.; Takagi, M.; Imanaka, T. Cloning and expression of the alpha-amylase gene from the hyperthermophilic archaeon Pyrococcus sp. KOD 1, and characterization of the enzyme (1996), J. Ferment. Bioeng., 82, 224-232.
[Moshfegh 2013] Moshfegh, M.; Shahverdi, A.R.; Zarrini, G.; Faramarzi, M.A. Biochemical characterization of an extracellular polyextremophilic alpha-amylase from the halophilic archaeon Halorubrum xinjiangense (2013), Extremophiles, 17, 677-687.
[Fukushima 2005] Fukushima, T.; Mizuki, T.; Echigo, A.; Inoue, A.; Usami, R. Organic solvent tolerance of halophilic alpha-amylase from a Haloarchaeon, Haloarcula sp. strain S-1 (2005), Extremophiles, 9, 85-89.
[Vester 2015] Vester, J.; Glaring, M.; Stougaard, P. An exceptionally cold-adapted alpha-amylase from a metagenomic library of a cold and alkaline environment (2015), Appl. Microbiol. Biotechnol., 99, 717-727.
[Manoj Kumar 2013] Manoj Kumar, N.; Muthukumaran, C.; Jayaraman, G. Thermostable alpha-amylase enzyme production from Bacillus laterosporus: Statistical optimization, purification and characterization (2013), Biocatal. Agricult. Biotechnol., 2, 38-44.
[Choi KH 2015] Choi KH, Cha J. Membrane-bound amylopullulanase is essential for starch metabolism of Sulfolobus acidocaldarius DSM639 (2015), Extremophiles, 19, 909-920.
[Hameed 2017] Hameed, U.; Price, I.; Ikram-Ul-Ha, I.; Ke, A.; Wilson, D.; Mirza, O. Functional characterization and crystal structure of thermostable amylase from Thermotoga petrophila, reveals high thermostability and an unusual form of dimerization (2017), Biochim. Biophys. Acta, 1865, 1237-1245 .
[Nithya 2017] Nithya, K.; Muthukumar, C.; Kadaikunnan, S.; Alharbi, N.S.; Khaled, J.M.; Dhanasekaran, D. Purification, characterization, and statistical optimization of a thermostable alpha-amylase from desert actinobacterium Streptomyces fragilis DA7-7 (2017), 3 Biotech, 7, 350 .
[Karim 2018] Karim, K.M.R.; Husaini, A.; Sing, N.N.; Sinang, F.M.; Roslan, H.A.; Hussain, H. Purification of an alpha amylase from Aspergillus flavus NSH9 and molecular characterization of its nucleotide gene sequence (2018), 3 Biotech, 8, 204 .
[Kim 2017] Kim, S.M.; Park, H.; Choi, J.I. Cloning and characterization of cold-adapted alpha-amylase from antarctic Arthrobacter agilis (2017), Appl. Biochem. Biotechnol., 181, 1048-1059 .
[Bhanja Dey 2015] Bhanja Dey, T.; Banerjee, R. Purification, biochemical characterization and application of alpha-amylase produced by Aspergillus oryzae IFO-30103 (2015), Biocatal. Agricult. Biotechnol., 4, 83-90 .
[Abdulaal 2018] Abdulaal, W.H. Purification and characterization of alpha-amylase from Trichoderma pseudokoningii (2018), BMC Biochem., 19, 4 .
[Dou 2018] Dou, S.; Chi, N.; Zhou, X.; Zhang, Q.; Pang, F.; Xiu, Z. Molecular cloning, expression, and biochemical characterization of a novel cold-active alpha-amylase from Bacillus sp. dsh19-1 (2018), Extremophiles, 22, 739-749 .
[Acer 2016] Acer, O.e.; Bekler, F.M.; Pirinccioglu, H.; Gueven, R.G.; Gueven, K. Purification and characterization of thermostable and detergent-stable alpha-amylase from Anoxybacillus sp. AH1 (2016), Food Technol. Biotechnol., 54, 70-77 .
[Wu 2018] Wu, X.; Wang, Y.; Tong, B.; Chen, X.; Chen, J. Purification and biochemical characterization of a thermostable and acid-stable alpha-amylase from Bacillus licheniformis B4-423 (2018), Int. J. Biol. Macromol., 109, 329-337 .
[Sudan 2018] Sudan, S.K.; Kumar, N.; Kaur, I.; Sahni, G. Production, purification and characterization of raw starch hydrolyzing thermostable acidic alpha-amylase from hot springs, India (2018), Int. J. Biol. Macromol., 117, 831-839 .
[Zhao 2018] Zhao, L.; Wang, F.; Lu, Q.; Liu, R.; Tian, J.; Huang, Y. Study on interaction between human salivary alpha-amylase and Sorghum procyanidin tetramer binding characteristics and structural analysis (2018), Int. J. Biol. Macromol., 118, 1136-1141 .
[Allala 2019] Allala, F.; Bouacem, K.; Boucherba, N.; Azzouz, Z.; Mechri, S.; Sahnoun, M.; Benallaoua, S.; Hacene, H.; Jaouadi, B.; Bouanane-Darenfed, A. Purification, biochemical, and molecular characterization of a novel extracellular thermostable and alkaline alpha-amylase from Tepidimonas fonticaldi strain HB23 (2019), Int. J. Biol. Macromol., 132, 558-574 .
[Homaei 2016] Homaei, A.; Ghanbarzadeh, M.; Monsef, F. Biochemical features and kinetic properties of alpha-amylases from marine organisms (2016), Int. J. Biol. Macromol., 83, 306-314 .
[Parashar 2016] Parashar, D.; Satyanarayana, T. A chimeric alpha-amylase engineered from Bacillus acidicola and Geobacillus thermoleovorans with improved thermostability and catalytic efficiency (2016), J. Ind. Microbiol. Biotechnol., 43, 473-484 .
[Cruz 2018] Cruz, W.O.; Sinhori, G.G.C.; de Lima, C.A.R.; Pontes, E.G. Biochemical properties of alpha-amylase from midgut of Alphitobius diaperinus (Panzer) (Coleoptera Tenebrionidae) larvae (2018), Neotrop. Entomol., 47, 698-708 .
[Arabaci 2018] Arabaci, N.; Arikan, B. Isolation and characterization of a cold-active, alkaline, detergent stable alpha-amylase from a novel bacterium Bacillus subtilis N8 (2018), Prep. Biochem. Biotechnol., 48, 419-426 .
[Shukla 2015] Shukla, R.; Singh, S. Characteristics and thermodynamics of alpha-amylase from thermophilic actinobacterium, Laceyella sacchari TSI-2 (2015), Process Biochem., 50, 2128-2136 .
[Xu 2018] Xu, Q.; Cao, Y.; Li, X.; Liu, L.; Qin, S.; Wang, Y.; Cao, Y.; Xu, H.; Qiao, D. Purification and characterization of a novel intracellular alpha-amylase with a wide variety of substrates hydrolysis and transglycosylation activity from Paenibacillus sp. SSG-1 (2018), Protein Expr. Purif., 144, 62-70 .